PPID
Organism: Homo sapiens
Identifier: Q08752
Protein name: Peptidyl-prolyl cis-trans isomerase D

Regulation collected from pathway and interaction resources:
MYC (Myc proto-oncogene protein) induces transcription of PPID [DoRothEA-A, HTRI, HTRIdb, RegNetwork, TFactS, TRED, DoRothEA confidence A; PMID 11085504, 12695333]
CTNNB1 (Catenin beta-1) induces transcription of PPID [TFactS; PMID 16132617]
hsa-miR-1203 targets the mRNA of PPID [miRTarBase; PMID 32041924]
hsa-miR-214 targets the mRNA of PPID [ncRDeathDB; PMID 25593579]
hsa-miR-214* targets the mRNA of PPID [ncRDeathDB; PMID 25593579]
hsa-miR-25-3p targets the mRNA of PPID [miRTarBase; PMID 36276499]
Binding partners, no direction known: APP [HPRD, InnateDB; PMID 18806802, 21832049]; HAP1 [HPRD, SPIKE; PMID 16169070, 16713569]; HSP90AA1 [HINT, HPRD; PMID 10642522, 20188096, 12145316]; HSP90AB1 [BioGRID, HINT, HPRD, SPIKE; PMID 15497503, 16650407]; KAT7 [HPRD, SPIKE; PMID 16169070]

Intercellular roles and location: intracellular